Pathway: CTP biosynthesis via de novo pathway
Organism: Ligilactobacillus salivarius (strain UCC118) (Lactobacillus salivarius)

Class: Pyrimidine metabolism

Sub-pathway: UDP from UMP (UMPK route)
Step 1 of 1: Uridylate kinase, gene pyrH (LSL_0561), UniProt Q1WUG5, EC 2.7.4.22
  UMP + ATP = UDP + ADP [RHEA:24400]
  Regulation: Allosterically activated by GTP. Inhibited by UTP.
  Location: Cytoplasm
  Function: Catalyzes the reversible phosphorylation of UMP to UDP.
  Evidence for the pathway: by sequence model

Sub-pathway: CTP from UDP
Step 2 of 2: CTP synthase, gene pyrG (LSL_0342), UniProt Q1WV30, EC 6.3.4.2
  UTP + L-glutamine + ATP + H2O = CTP + L-glutamate + ADP + phosphate + 2 H(+) [RHEA:26426]
  L-glutamine + H2O = L-glutamate + NH4(+) [RHEA:15889]
  UTP + NH4(+) + ATP = CTP + ADP + phosphate + 2 H(+) [RHEA:16597]
  Regulation: Allosterically activated by GTP, when glutamine is the substrate; GTP has no effect on the reaction when ammonia is the substrate. The allosteric effector GTP functions by stabilizing the protein conformation that binds the tetrahedral intermediate(s) formed during glutamine hydrolysis. Inhibited by the product CTP, via allosteric rather than competitive inhibition.
  Evidence for the pathway: by sequence model
